2,2',4,4'-tetrabromodiphenyl ether
Ursus maritimus, Comparative Toxicogenomics Database, MeSH C511295

2,2',4,4'-tetrabromodiphenyl ether results in increased activity of protein:
- PPARG (PMID 27602593)
